Regulator: HDAC3 (histone deacetylase 3)
Species: Homo sapiens
Database: CollecTRI2
Regulator class: transcription cofactor
Content: signed links from curated resources and from text mining of abstracts (ExTRI2); counts in brackets are statements of an increase or a decrease

Activated targets (109):
- ACAN (aggrecan): ExTRI2 (2 up, 0 down); PMID 27507649, 23408427
- ACP5 (acid phosphatase 5, tartrate resistant): ExTRI2; PMID 31054509
- ADAM12 (ADAM metallopeptidase domain 12): ExTRI2; PMID 20470885
- ADRB3 (adrenoceptor beta 3): ExTRI2; PMID 33549119
- AGER (advanced glycosylation end-product specific receptor): ExTRI2; PMID 38158054
- AIM2 (absent in melanoma 2): ExTRI2 (2 up, 0 down); PMID 35306425, 31914678
- AKT1 (AKT serine/threonine kinase 1): ExTRI2 (4 up, 1 down); PMID 27522258, 28462918, 23866964, 31302139, 23408427, 27248326
- ALOX5 (arachidonate 5-lipoxygenase): ExTRI2, TRRUST (2 up, 0 down); PMID 21883892
- ANO1 (anoctamin 1): ExTRI2 (3 up, 0 down); PMID 25232193
- APP (amyloid beta precursor protein): ExTRI2 (3 up, 0 down); PMID 28771976, 29376873
- BCL2 (BCL2 apoptosis regulator): ExTRI2; PMID 23729004, 37992458
- BIRC3 (baculoviral IAP repeat containing 3): ExTRI2; PMID 15494311
- BRD4 (bromodomain containing 4): ExTRI2 (2 up, 0 down); PMID 33982231
- CASP1 (caspase 1): ExTRI2; PMID 32937100
- CCL2 (C-C motif chemokine ligand 2): ExTRI2 (3 up, 0 down); PMID 22679019, 18443042, 31693860, 31597362
- CCL5 (C-C motif chemokine ligand 5): ExTRI2; PMID 31693860
- CCNA2 (cyclin A2): ExTRI2 (2 up, 0 down); PMID 23760262, 29665367
- CCND3 (cyclin D3): ExTRI2; PMID 35178126
- CD14 (CD14 molecule): ExTRI2; PMID 33123128
- CD274 (CD274 molecule): ExTRI2 (7 up, 7 down); PMID 30670333, 30824609, 32024543, 30066852, 31985048
- CD55 (CD55 molecule (Cromer blood group)): ExTRI2; PMID 26163592
- CDK2 (cyclin dependent kinase 2): ExTRI2 (2 up, 0 down); PMID 33217223
- CEACAM1 (CEA cell adhesion molecule 1): ExTRI2; PMID 37692511
- COL1A1 (collagen type I alpha 1 chain): ExTRI2 (2 up, 1 down); PMID 30626716, 37048093, 32982168
- COL1A2 (collagen type I alpha 2 chain): ExTRI2; PMID 30626716
- COL2A1 (collagen type II alpha 1 chain): ExTRI2; PMID 27507649
- CREB1 (cAMP responsive element binding protein 1): ExTRI2 (2 up, 0 down); PMID 27292126
- CTLA4 (cytotoxic T-lymphocyte associated protein 4): ExTRI2; PMID 37632052
- CTNNB1 (catenin beta 1): ExTRI2 (2 up, 0 down); PMID 31561534, 28923385
- CXCL11 (C-X-C motif chemokine ligand 11): ExTRI2; PMID 27457515
- CXCL9 (C-X-C motif chemokine ligand 9): ExTRI2; PMID 27457515
- DBH (dopamine beta-hydroxylase): ExTRI2; PMID 14512028
- DNMT1 (DNA methyltransferase 1): ExTRI2 (3 up, 0 down); PMID 28490812, 33932446
- DUSP6 (dual specificity phosphatase 6): ExTRI2; PMID 27662443
- EFNA3 (ephrin A3): ExTRI2; PMID 30231063
- EHHADH (enoyl-CoA hydratase and 3-hydroxyacyl CoA dehydrogenase): ExTRI2; PMID 37788331
- ENO2 (enolase 2): ExTRI2 (2 up, 0 down); PMID 32398667
- ESR1 (estrogen receptor 1): ExTRI2 (2 up, 0 down); PMID 23402757
- ETV6 (ETS variant transcription factor 6): ExTRI2; PMID 6798499, 11439334
- EZH1 (enhancer of zeste 1 polycomb repressive complex 2 subunit): ExTRI2; PMID 33143661
- EZH2 (enhancer of zeste 2 polycomb repressive complex 2 subunit): ExTRI2; PMID 29977916, 33137873
- FAS (Fas cell surface death receptor): ExTRI2; PMID 26458736, 17101790
- FOXA1 (forkhead box A1): ExTRI2; PMID 35804191, 34991620, 37752418
- FOXO1 (forkhead box O1): ExTRI2 (2 up, 0 down); PMID 30459282
- GATA6 (GATA binding protein 6): ExTRI2; PMID 33909924
- GFAP (glial fibrillary acidic protein): ExTRI2 (2 up, 0 down); PMID 34971719
- GNAI2 (G protein subunit alpha i2): ExTRI2 (2 up, 0 down); PMID 35619945
- HDAC7 (histone deacetylase 7): ExTRI2; PMID 31375747
- HDAC9 (histone deacetylase 9): ExTRI2; PMID 29486577, 27798112
- HMGB3 (high mobility group box 3): ExTRI2 (2 up, 0 down); PMID 33727043
- HMOX1 (heme oxygenase 1): ExTRI2 (5 up, 1 down); PMID 37503724, 25190803, 27545118
- HNF4A (hepatocyte nuclear factor 4 alpha): ExTRI2; PMID 23307400
- HTT (huntingtin): ExTRI2; PMID 28729730, 25380050
- IFNG (interferon gamma): ExTRI2 (2 up, 0 down); PMID 36266728, 28494866
- IHH (Indian hedgehog signaling molecule): ExTRI2; PMID 27507649
- IL17RA (interleukin 17 receptor A): ExTRI2; PMID 33343379
- IL18 (interleukin 18): ExTRI2; PMID 28494866
- IL33 (interleukin 33): ExTRI2; PMID 37261337
- IL6 (interleukin 6): ExTRI2 (5 up, 2 down); PMID 26745602, 27507649, 20511231, 23443790, 33634377, 19147572, 21952924
- IRF3 (interferon regulatory factor 3): ExTRI2; PMID 22027828
- KAT5 (lysine acetyltransferase 5): ExTRI2 (2 up, 0 down); PMID 25301942
- KCNN4 (potassium calcium-activated channel subfamily N member 4): ExTRI2 (2 up, 0 down); PMID 27069638, 30262728
- KDELR2 (KDEL endoplasmic reticulum protein retention receptor 2): ExTRI2; PMID 34146461
- LGALS9 (galectin 9): ExTRI2, TRRUST (5 up, 0 down); PMID 22027828, 34290225
- MAPK1 (mitogen-activated protein kinase 1): ExTRI2; PMID 20470885
- MEPE (matrix extracellular phosphoglycoprotein): ExTRI2; PMID 23408427
- MIF (macrophage migration inhibitory factor): ExTRI2; PMID 27031333
- MIR29A (microRNA 29a): ExTRI2; PMID 32477101
- MMP1 (matrix metallopeptidase 1): ExTRI2; PMID 31693860
- MTOR (mechanistic target of rapamycin kinase): ExTRI2; PMID 23408427
- NEDD9 (neural precursor cell expressed, developmentally down-regulated 9): ExTRI2; PMID 30034549
- NFAT5 (nuclear factor of activated T cells 5): ExTRI2; PMID 37247516
- NLRP3 (NLR family pyrin domain containing 3): ExTRI2 (4 up, 0 down); PMID 36992838, 36046456, 35947794
- NOS3 (nitric oxide synthase 3): ExTRI2; PMID 18614799
- NOX4 (NADPH oxidase 4): ExTRI2; PMID 22791246
- NR3C2 (nuclear receptor subfamily 3 group C member 2): ExTRI2; PMID 26305553
- PAX3 (paired box 3): ExTRI2 (2 up, 0 down); PMID 30459282
- PGF (placental growth factor): ExTRI2; PMID 33143661
- PGK1 (phosphoglycerate kinase 1): ExTRI2 (2 up, 0 down); PMID 26539968, 26356530
- PPP1R1B (protein phosphatase 1 regulatory inhibitor subunit 1B): ExTRI2; PMID 22590724
- PYCARD (PYD and CARD domain containing): ExTRI2; PMID 35306425
- RARA (retinoic acid receptor alpha): ExTRI2; PMID 27052179
- RCAN1 (regulator of calcineurin 1): ExTRI2; PMID 25144594
- RELA (RELA proto-oncogene, NF-kB subunit): ExTRI2 (2 up, 1 down); PMID 24569592, 32467224, 20371119
- RNF144B (ring finger protein 144B): ExTRI2; PMID 37992458
- ROBO4 (roundabout guidance receptor 4): ExTRI2 (2 up, 0 down); PMID 33955828
- ROCK1 (Rho associated coiled-coil containing protein kinase 1): ExTRI2 (2 up, 0 down); PMID 37244125
- SCRIB (scribble planar cell polarity protein): ExTRI2; PMID 30127218
- SERPINA3 (serpin family A member 3): ExTRI2; PMID 37414914
- SLC2A1 (solute carrier family 2 member 1): ExTRI2; PMID 28724935
- SLC3A2 (solute carrier family 3 member 2): ExTRI2; PMID 28724935
- SOX9 (SRY-box transcription factor 9): ExTRI2; PMID 32982168
- STAT1 (signal transducer and activator of transcription 1): ExTRI2 (2 up, 0 down); PMID 35081346, 27457515
- STAT2 (signal transducer and activator of transcription 2): ExTRI2; PMID 35081346
- STAT3 (signal transducer and activator of transcription 3): ExTRI2 (6 up, 3 down); PMID 22116549, 36341403, 36812763, 25892518, 35947794, 19121623, 23913134, 31883511 and 1 more
- TBK1 (TANK binding kinase 1): ExTRI2; PMID 32772249
- TEAD4 (TEA domain transcription factor 4): ExTRI2; PMID 29431744
- TFRC (transferrin receptor): ExTRI2; PMID 28724935
- TIMP1 (TIMP metallopeptidase inhibitor 1): ExTRI2; PMID 20470885
- TLR3 (toll like receptor 3): ExTRI2; PMID 21220691
- TLR4 (toll like receptor 4): ExTRI2; PMID 33123128
- TNF (tumor necrosis factor): ExTRI2, TRRUST (7 up, 4 down); PMID 15356147, 20097764, 37735154, 36077149, 25496032, 25973054, 33756273, 33634377 and 1 more
- TNFAIP3 (TNF alpha induced protein 3): ExTRI2; PMID 36077149
- TRAF5 (TNF receptor associated factor 5): ExTRI2 (3 up, 0 down); PMID 33048450
- UCP1 (uncoupling protein 1): ExTRI2 (6 up, 3 down); PMID 30126161, 31390528, 28614293, 28733645, 35939699
- VANGL2 (VANGL planar cell polarity protein 2): ExTRI2; PMID 30127218
- WFDC2 (WAP four-disulfide core domain 2): ExTRI2 (2 up, 0 down); PMID 31302139
- WNT2B (Wnt family member 2B): ExTRI2 (2 up, 0 down); PMID 34284078
- WT1 (WT1 transcription factor): ExTRI2; PMID 31561534

Repressed targets (247):
- KL: ExTRI2 (2 up, 5 down); PMID 33024274, 28416226, 32554208
- BCL2L1: ExTRI2 (1 up, 1 down); PMID 23729004, 31858814, 33240312, 24675460
- DDX53: ExTRI2; PMID 26883907
- TMEFF2: ExTRI2; PMID 24919179
- HAMP: ExTRI2 (2 up, 1 down); PMID 37326046, 30328580, 28864822, 38034086
- MYC (MYC proto-oncogene, bHLH transcription factor): ExTRI2, TRRUST (2 up, 12 down); PMID 19279113, 23079660, 23714368, 30866966, 18542060, 31561534, 31155734, 22901803 and 4 more
- JUN: ExTRI2, TRRUST (2 up, 7 down); PMID 17244530, 15994313, 12052888, 29472387, 17150542, 19671685
- CARD9: ExTRI2; PMID 34769321
- CEBPA (CCAAT enhancer binding protein alpha): ExTRI2; PMID 35983582, 34857762
- GSDMD: ExTRI2; PMID 37717646
- GPX4: ExTRI2 (1 up, 5 down); PMID 37890360
- MMP3: ExTRI2 (1 up, 1 down); PMID 27507649, 31693860
- TNFRSF11B: ExTRI2 (0 up, 3 down); PMID 28840938
- MMP13: ExTRI2 (1 up, 5 down); PMID 27662443, 27507649, 32982168
- SREBF1: ExTRI2; PMID 37591442
- POC5 (POC5 centriolar protein): ExTRI2; PMID 34146461
- INPP5E: ExTRI2; PMID 23443536
- GLI1: ExTRI2; PMID 32999044, 31408253
- BCL6: ExTRI2; PMID 25088465
- ID2: ExTRI2; PMID 18483244
- BMAL1: ExTRI2 (1 up, 5 down); PMID 15761026, 30906786, 19922678, 33414413, 26776516
- MIR627: ExTRI2; PMID 34335948
- MOGAT2: ExTRI2; PMID 37591442
- MAPK14: ExTRI2; PMID 28035416
- NCOR1: ExTRI2 (0 up, 2 down); PMID 37273159, 21240272
- SOCS3: ExTRI2; PMID 27542279
- FOXO3 (forkhead box O3): ExTRI2 (1 up, 1 down); PMID 34354990, 28436938
- MSH4: ExTRI2; PMID 24145748
- FGF9: ExTRI2 (3 up, 1 down); PMID 35722872
- CGA: ExTRI2 (0 up, 2 down); PMID 19196836
- DDIT3: ExTRI2 (0 up, 2 down); PMID 18483244, 18396163
- PTPN13: ExTRI2 (0 up, 3 down); PMID 22262849
- MIR17HG: ExTRI2 (0 up, 3 down); PMID 26832331
- MIR146B: ExTRI2; PMID 25960292
- MIR26B: ExTRI2 (0 up, 2 down); PMID 29977916, 25907560
- SMAD7: ExTRI2, IntAct; PMID 19032343
- FN1: ExTRI2; PMID 35025700
- LGALS4: ExTRI2; PMID 16298343
- MIR27A: ExTRI2; PMID 30459282
- ZFAS1: ExTRI2; PMID 37700429
- NKX2-5: ExTRI2 (0 up, 2 down); PMID 22647876, 25145359
- PCK1: ExTRI2 (0 up, 5 down); PMID 21406501, 17456789, 20137375, 29689264, 30959128
- NPAS4: ExTRI2 (1 up, 4 down); PMID 31883511
- TUBB3: ExTRI2; PMID 26126538
- BUB1B: ExTRI2; PMID 28935703
- AREG: ExTRI2 (0 up, 3 down); PMID 31844300
- INS: ExTRI2; PMID 18417529
- CTSS: ExTRI2; PMID 35658939
- SLC23A2: ExTRI2; PMID 33580460
- VEGFA: ExTRI2, TRRUST (2 up, 3 down); PMID 23926105, 24286308, 21343542, 32982168, 35619945
- DLK1: ExTRI2 (0 up, 2 down); PMID 15917248
- PRMT5: ExTRI2; PMID 25742700
- AQP2: ExTRI2; PMID 35178888
- CDKN1A: ExTRI2 (3 up, 13 down); PMID 17999998, 16298343, 37992458, 16533812, 27122225, 17849419, 18625706, 37048093 and 7 more
- UBE3A (ubiquitin protein ligase E3A): ExTRI2 (0 up, 2 down); PMID 31868085, 28978036
- NR4A2: ExTRI2 (0 up, 4 down); PMID 30998946, 31000586, 21228185, 33679321, 23575859
- SPP1: ExTRI2 (1 up, 3 down); PMID 15292260, 17227585, 23408427, 34980138
- HAUS3: ExTRI2 (0 up, 2 down); PMID 32024815
- MIR548K: ExTRI2; PMID 34936297
- SMO: ExTRI2; PMID 31408253, 18769117
- NPTN-IT1: ExTRI2 (0 up, 3 down); PMID 34936297, 28951520
- PAX5: ExTRI2; PMID 6798499
- IL12B: ExTRI2; PMID 22786766, 21310195
- DICER1: ExTRI2; PMID 28436938
- CLOCK: ExTRI2; PMID 19922678
- SIRT7: ExTRI2 (0 up, 3 down); PMID 26704017
- TLE1: ExTRI2 (0 up, 2 down); PMID 18769117
- EGFR (epidermal growth factor receptor): ExTRI2, TRRUST; PMID 21464950, 32021097
- MIR31: ExTRI2 (0 up, 4 down); PMID 29963106, 25644061
- DLEU2: ExTRI2 (1 up, 2 down); PMID 23867991, 22002311
- SIRT1: ExTRI2; PMID 37503724
- MIR10A: ExTRI2 (0 up, 2 down); PMID 27292126
- CCNB1: ExTRI2 (0 up, 2 down); PMID 17908689, 22508987
- CIDEC: ExTRI2; PMID 26211746
- HHEX: ExTRI2; PMID 19554426
- IFNA1: ExTRI2, TRRUST (0 up, 5 down); PMID 22685561
- CRY2: ExTRI2; PMID 28749470
- MIR494: ExTRI2; PMID 35578338
- BECN1: ExTRI2 (0 up, 3 down); PMID 24760274, 31534497
- ABCA1 (ATP binding cassette subfamily A member 1): ExTRI2 (0 up, 3 down); PMID 33663010, 34854376, 33293505
- ARG1: ExTRI2; PMID 33264286
- PTGS2: ExTRI2; PMID 24040391, 17440114
- NEUROD1 (neuronal differentiation 1): ExTRI2 (2 up, 1 down); PMID 19952854, 16569215
- ATP6V0E2 (ATPase H+ transporting V0 subunit e2): ExTRI2, SIGNOR (0 up, 4 down); PMID 30375985
- CDKN1C: ExTRI2; PMID 18625706
- MICA: ExTRI2; PMID 35158730
- ENPP2: ExTRI2 (1 up, 5 down); PMID 21314984
- CXCL8: ExTRI2 (2 up, 2 down); PMID 29050320, 32071087, 22613758, 15494311
- LHX2: ExTRI2; PMID 23036195
- MYL2: ExTRI2; PMID 36899481
- PPP1R16B: ExTRI2 (0 up, 3 down); PMID 27709267
- FOXQ1: ExTRI2; PMID 30807702
- TAS2R64P: ExTRI2; PMID 15199112
- CHEK2: ExTRI2 (1 up, 1 down); PMID 23979600
- ABCB1: ExTRI2 (0 up, 2 down); PMID 24286324, 26126538
- SOX2: ExTRI2; PMID 28100021
- MIR96: ExTRI2; PMID 25742700
- FBXL3: ExTRI2; PMID 28749470
- SNAI2: ExTRI2 (0 up, 2 down); PMID 32850856
- RUNX1: ExTRI2 (0 up, 2 down); PMID 32024815
- E2F1: ExTRI2; PMID 15659849
- POU4F1: ExTRI2; PMID 32971093, 35055045
- CA2: ExTRI2; PMID 11889044
- SERGEF: ExTRI2; PMID 32641996
- FASN: ExTRI2 (0 up, 3 down); PMID 35468964, 37591442, 27758890
- NR1H4: ExTRI2; PMID 31949131
- FOXA2 (forkhead box A2): ExTRI2 (1 up, 1 down); PMID 37752418, 32655129
- GRHL1: ExTRI2, TRRUST (0 up, 4 down); PMID 24419085
- CNOT2: ExTRI2; PMID 16712523
- VDR: ExTRI2 (0 up, 2 down); PMID 31391414, 18769117
- LSS (lanosterol synthase): ExTRI2, TRRUST (0 up, 5 down); PMID 17925399
- APOB: ExTRI2; PMID 37326474
- ATF2: ExTRI2 (0 up, 6 down); PMID 15356147
- MICB (MHC class I polypeptide-related sequence B): ExTRI2; PMID 35158730
- CDKN2C: ExTRI2 (1 up, 1 down); PMID 18625706, 17999998
- PDLIM3: ExTRI2; PMID 31054509
- TP53: ExTRI2 (0 up, 9 down); PMID 21346816, 37992458, 36920044, 34772407, 35371279, 22763818, 25070540, 24449765 and 3 more
- JAG1: ExTRI2; PMID 21959220
- BAX: ExTRI2 (0 up, 3 down); PMID 37992458, 25070540, 23840792
- AXIN2 (axin 2): ExTRI2 (0 up, 2 down); PMID 23300083
- SLC2A4 (solute carrier family 2 member 4): ExTRI2; PMID 37174649
- AQP5: ExTRI2 (0 up, 2 down); PMID 28615712
- NQO1: ExTRI2; PMID 37503724
- MIR200A: ExTRI2 (0 up, 2 down); PMID 29634312
- IL2: ExTRI2; PMID 25642770
- AKAP12: ExTRI2 (0 up, 3 down); PMID 29484387
- WIF1: ExTRI2; PMID 25185156
- RUNX2: ExTRI2 (1 up, 6 down); PMID 27864346, 27662443, 32982168, 15292260, 21173110, 31054509, 17956871
- CPT1A: ExTRI2 (0 up, 4 down); PMID 23905631
- BBC3: ExTRI2 (0 up, 3 down); PMID 22763818
- NR1H3: ExTRI2 (1 up, 5 down); PMID 23639777, 31513924
- CXCL10: ExTRI2 (1 up, 2 down); PMID 31693860, 22675025
- GRIN2B: ExTRI2; PMID 25701723
- ANKRD11: ExTRI2; PMID 37414914
- AQP3: ExTRI2 (1 up, 2 down); PMID 28526298, 32467224, 32003033
- ADIPOQ: ExTRI2; PMID 24982244
- RHOB: ExTRI2; PMID 25548921
- P2RX7: ExTRI2 (1 up, 2 down); PMID 30626694, 35947794
- HSD11B1: ExTRI2; PMID 26211746
- CLDN5: ExTRI2 (2 up, 1 down); PMID 33106900
- GATA3: ExTRI2 (1 up, 2 down); PMID 26361334, 35596832, 37951958
- MIR30D: ExTRI2 (0 up, 5 down); PMID 26432290
- MIR301B: ExTRI2; PMID 28412322
- PTPN6: ExTRI2 (0 up, 2 down); PMID 33932446
- IBSP: ExTRI2 (0 up, 3 down); PMID 17956871
- KLRC1 (killer cell lectin like receptor C1): ExTRI2 (0 up, 2 down); PMID 35158730
- NR4A3 (nuclear receptor subfamily 4 group A member 3): ExTRI2; PMID 25451221, 33421904
- LDLR: ExTRI2; PMID 18403372
- TLR9: ExTRI2, TRRUST; PMID 25194054
- ALPP: ExTRI2; PMID 34980138
- CEBPB: ExTRI2; PMID 22545021
- GATA2: ExTRI2, TRRUST (2 up, 3 down); PMID 11567998, 29035278
- CCND1: ExTRI2 (0 up, 3 down); PMID 22901803, 23432648, 22056988, 31015230, 26279304
- VTCN1: ExTRI2; PMID 32934224
- FGF21: ExTRI2 (0 up, 10 down); PMID 23073827, 22338096, 29634312, 26741352, 28782836, 27367842
- SPTB: ExTRI2; PMID 11889044
- PCK2: ExTRI2, TRRUST (0 up, 2 down); PMID 17456789, 20137375
- MIR1295A: ExTRI2; PMID 27001970
- AQP4: ExTRI2 (0 up, 2 down); PMID 29238290
- KLF2: ExTRI2; PMID 28100021
- PPARGC1A: ExTRI2 (1 up, 1 down); PMID 28614293, 19710360
- SDC1 (syndecan 1): ExTRI2; PMID 33634377
- GAS2: ExTRI2, TRRUST (0 up, 2 down); PMID 20679491
- PLIN1: ExTRI2; PMID 26211746
- PAK6 (p21 (RAC1) activated kinase 6): ExTRI2 (1 up, 1 down); PMID 32679145
- HSPA4: ExTRI2; PMID 31858814
- ACTA2: ExTRI2; PMID 37048093
- IRF7: ExTRI2; PMID 27630164
- KLRK1: ExTRI2 (1 up, 1 down); PMID 28338101
- CDKN1B: ExTRI2; PMID 31396588, 34531000, 18625706, 19332113
- TFAP2A: ExTRI2; PMID 24982244
- FOS: ExTRI2 (0 up, 2 down); PMID 21228185, 31883511, 23575859
- SPI1: ExTRI2; PMID 17621263
- LPL: ExTRI2; PMID 32477101, 15713663
- RAE1: ExTRI2 (1 up, 2 down); PMID 27874833, 28089218
- MSX1: ExTRI2; PMID 23506836
- PBK: ExTRI2; PMID 33821572
- PPARA: ExTRI2; PMID 28733645
- AR: ExTRI2 (2 up, 2 down); PMID 29555975, 35709754, 29243324, 19074897
- ZBTB16 (zinc finger and BTB domain containing 16): ExTRI2; PMID 26405459
- RELB: ExTRI2 (0 up, 3 down); PMID 16239345, 17367745
- PRDM16: ExTRI2; PMID 29757434
- KEAP1: ExTRI2 (1 up, 1 down); PMID 37030059, 29634312
- TLE4: ExTRI2 (0 up, 2 down); PMID 18769117
- MEG3: ExTRI2 (0 up, 2 down); PMID 33299646
- ABCG1: ExTRI2; PMID 34854376
- MMP9: ExTRI2; PMID 26616049, 18940814
- CISH: ExTRI2; PMID 25088465
- DCTN6: ExTRI2; PMID 25070540
- HIF1A: ExTRI2 (2 up, 3 down); PMID 36812763, 21343542, 37559436, 23149916, 19671685
- CXCR4: ExTRI2, TRRUST (2 up, 3 down); PMID 20473547, 17699109, 24646644
- NFIA: ExTRI2; PMID 26859354
- IL10: ExTRI2 (0 up, 3 down); PMID 28074841, 35333906
- DUSP5: ExTRI2; PMID 28533215
- XRCC6: ExTRI2; PMID 16982777
- KRT16: ExTRI2; PMID 32467224
- PHLPP1: ExTRI2 (1 up, 3 down); PMID 27248326, 23408427
- RIPK1: ExTRI2; PMID 35658939
- SOCS2: ExTRI2; PMID 25088465
- TGIF1: ExTRI2 (1 up, 1 down); PMID 35578338, 33203425
- BDNF (brain derived neurotrophic factor): ExTRI2 (1 up, 7 down); PMID 31883511, 27253067, 30504275, 30397132
- SP7: ExTRI2; PMID 31112333, 34980138
- DTWD1: ExTRI2 (0 up, 4 down); PMID 25973305
- HDAC2: ExTRI2; PMID 22679019, 23926105
- PRDM1: ExTRI2 (0 up, 2 down); PMID 26786103
- MAPK8: ExTRI2 (0 up, 2 down); PMID 12853483, 11931768
- PMEPA1 (prostate transmembrane protein, androgen induced 1): ExTRI2; PMID 33311522
- TP53INP1: ExTRI2 (0 up, 2 down); PMID 36640904
- CYP26A1: ExTRI2; PMID 16730330, 24821725
- MIR16-1 (microRNA 16-1): ExTRI2; PMID 22002311
- ICAM1: ExTRI2 (0 up, 2 down); PMID 22517771, 17537731
- NR3C1 (nuclear receptor subfamily 3 group C member 1): ExTRI2 (0 up, 2 down); PMID 23428870, 16249187
- CDH1: ExTRI2, TRRUST, SIGNOR (0 up, 8 down); PMID 20049841, 25726523, 20004474, 32266100, 25313085, 32114978
- HBG1: ExTRI2 (0 up, 2 down); PMID 16849648, 26603726
- SERPINE1: ExTRI2 (1 up, 1 down); PMID 24286308, 22610405
- NFKBIA: ExTRI2 (0 up, 2 down); PMID 15811852, 17537731
- BMP4 (bone morphogenetic protein 4): ExTRI2; PMID 23506836
- MMP2: ExTRI2, TRRUST (0 up, 3 down); PMID 17079677, 22610405
- ERCC2: ExTRI2; PMID 33809839
- MIR130A: ExTRI2 (0 up, 6 down); PMID 25973054, 26531724, 29238290
- IGF2: ExTRI2 (3 up, 1 down); PMID 35722872
- PRDX2: ExTRI2 (0 up, 2 down); PMID 27965534, 31858814
- TGM1: ExTRI2; PMID 32467224
- NR1D1: ExTRI2; PMID 33414413
- TGFB1: ExTRI2 (2 up, 4 down); PMID 26420484, 25007801, 26789595, 35025700
- SKP2: ExTRI2 (2 up, 1 down); PMID 17635519, 18097041
- HSPA1A: ExTRI2; PMID 27965534
- PROS1: ExTRI2; PMID 20200160
- BGLAP (bone gamma-carboxyglutamate protein): ExTRI2, NTNU Curated (1 up, 9 down); PMID 15292260, 18321663, 19463978, 17925016, 34980138, 25666992
- RBBP8 (RB binding protein 8, endonuclease): ExTRI2; PMID 23770684
- NPR1 (natriuretic peptide receptor 1): ExTRI2; PMID 24451378
- NCOR2: ExTRI2; PMID 21240272
- SMARCA2: ExTRI2; PMID 32067803, 23524580, 24913006
- NFE2L2 (NFE2 like bZIP transcription factor 2): ExTRI2 (0 up, 9 down); PMID 32745764, 33736642, 37030059, 34148362, 31101061, 37992448
- GDF11: ExTRI2 (0 up, 3 down); PMID 15169878
- PNPLA2: ExTRI2; PMID 37591442
- CDKN2A: ExTRI2, TRRUST (0 up, 7 down); PMID 18558095, 19583777, 22395468, 26388957, 30019025
- BCL9L: ExTRI2 (0 up, 3 down); PMID 25678599
- CDKN2B: ExTRI2 (0 up, 5 down); PMID 16298343, 18625706
- PTEN: ExTRI2 (0 up, 4 down); PMID 37415101, 33194023
- NOL3: ExTRI2 (0 up, 2 down); PMID 35414011
- MSX2: ExTRI2; PMID 23506836
- HDAC6: ExTRI2; PMID 26126538
- RARB: ExTRI2; PMID 16730330
- PPARG (peroxisome proliferator activated receptor gamma): ExTRI2 (5 up, 21 down); PMID 22095985, 26279448, 32803489, 18619497, 32732898, 28757615, 32554208, 30347434 and 12 more
- IL1B: ExTRI2 (2 up, 3 down); PMID 31693860, 36931496, 33756273, 22613758, 26789595
- PTTG1: ExTRI2; PMID 19539243

Targets with no sign in the literature, given a positive sign by the database's default rules (83):
- ACE2 (angiotensin converting enzyme 2): ExTRI2; PMID 35219660
- ADD1 (adducin 1): ExTRI2; PMID 26279304
- APOA1 (apolipoprotein A1): ExTRI2; PMID 30328580, 29689264
- APOC3 (apolipoprotein C3): ExTRI2, TRRUST; PMID 20516075
- BMI1 (BMI1 proto-oncogene, polycomb ring finger): ExTRI2; PMID 31408253
- BMP2 (bone morphogenetic protein 2): ExTRI2; PMID 26636769
- CACNA2D1 (calcium voltage-gated channel auxiliary subunit alpha2delta 1): ExTRI2; PMID 36257688
- CCN5 (cellular communication network factor 5): ExTRI2; PMID 36736423
- CD83 (CD83 molecule): ExTRI2; PMID 31586401
- CD86 (CD86 molecule): ExTRI2; PMID 31586401
- CDK1 (cyclin dependent kinase 1): ExTRI2; PMID 25161285
- CDK6 (cyclin dependent kinase 6): ExTRI2; PMID 24482232
- CDK9 (cyclin dependent kinase 9): ExTRI2; PMID 17452463
- CHKA (choline kinase alpha): ExTRI2; PMID 29689264
- CLEC2D (C-type lectin domain family 2 member D): ExTRI2; PMID 31134059
- CXCL3 (C-X-C motif chemokine ligand 3): ExTRI2; PMID 25907560
- CXCR5 (C-X-C motif chemokine receptor 5): ExTRI2; PMID 31586401
- DMP1 (dentin matrix acidic phosphoprotein 1): ExTRI2; PMID 31112333
- FGFR1 (fibroblast growth factor receptor 1): ExTRI2; PMID 36930718, 29776409
- FOXF1 (forkhead box F1): ExTRI2; PMID 31408253
- FOXM1 (forkhead box M1): ExTRI2; PMID 36974338
- FOXP1 (forkhead box P1): ExTRI2; PMID 31883511
- FTO (FTO alpha-ketoglutarate dependent dioxygenase): ExTRI2; PMID 32655129
- FUT7 (fucosyltransferase 7): ExTRI2; PMID 17075044
- G6PC1 (glucose-6-phosphatase catalytic subunit 1): ExTRI2; PMID 30959128
- GABRA1 (gamma-aminobutyric acid type A receptor subunit alpha1): ExTRI2; PMID 29520058
- GCM1 (GCM transcription factor 1): TRRUST; PMID 16528103
- GLUL (glutamate-ammonia ligase): ExTRI2; PMID 17256722
- GTF2I (general transcription factor IIi): TRRUST; PMID 21549311
- HIP1R (huntingtin interacting protein 1 related): ExTRI2; PMID 29486577
- HLA-C (major histocompatibility complex, class I, C): ExTRI2; PMID 25911107, 21177250
- HMGA2 (high mobility group AT-hook 2): ExTRI2; PMID 36201274
- HMGB1 (high mobility group box 1): ExTRI2; PMID 33569375, 28459537
- HOXA1 (homeobox A1): ExTRI2; PMID 24821725
- HPRT1 (hypoxanthine phosphoribosyltransferase 1): ExTRI2; PMID 8307561
- INPP5J (inositol polyphosphate-5-phosphatase J): ExTRI2; PMID 23443536
- IRF1 (interferon regulatory factor 1): ExTRI2; PMID 22240255
- IRF5 (interferon regulatory factor 5): ExTRI2; PMID 28525378
- JARID2 (jumonji and AT-rich interaction domain containing 2): ExTRI2; PMID 35345359
- KLF4 (KLF transcription factor 4): ExTRI2; PMID 31112333
- LTA4H (leukotriene A4 hydrolase): ExTRI2; PMID 37589142
- MBD1 (methyl-CpG binding domain protein 1): TRRUST; PMID 16432238
- MECP2 (methyl-CpG binding protein 2): ExTRI2; PMID 37589142
- MIR26A1 (microRNA 26a-1): ExTRI2; PMID 25907560
- MLIP (muscular LMNA interacting protein): ExTRI2; PMID 27122225
- MSH3 (mutS homolog 3): ExTRI2; PMID 32900932
- MT2A (metallothionein 2A): ExTRI2; PMID 19595997
- MTTP (microsomal triglyceride transfer protein): ExTRI2; PMID 29689264
- MYF5 (myogenic factor 5): ExTRI2; PMID 24062260
- MYOD1 (myogenic differentiation 1): ExTRI2; PMID 24062260
- NANOS1 (nanos C2HC-type zinc finger 1): ExTRI2; PMID 24482232
- NEUROD2 (neuronal differentiation 2): ExTRI2; PMID 33679321
- NOS2 (nitric oxide synthase 2): ExTRI2; PMID 22772764
- NOX1 (NADPH oxidase 1): ExTRI2; PMID 32513988
- NPTX1 (neuronal pentraxin 1): ExTRI2; PMID 29486577
- NR2C1 (nuclear receptor subfamily 2 group C member 1): ExTRI2; PMID 14521922
- OLIG2 (oligodendrocyte transcription factor 2): ExTRI2; PMID 26859354
- PAX7 (paired box 7): ExTRI2; PMID 24062260
- PDCD5 (programmed cell death 5): ExTRI2; PMID 36266728, 37345556
- PER2 (period circadian regulator 2): ExTRI2; PMID 35934064
- PHLDA2 (pleckstrin homology like domain family A member 2): ExTRI2; PMID 32112983
- PIWIL2 (piwi like RNA-mediated gene silencing 2): ExTRI2; PMID 29555935
- PRAM1 (PML-RARA regulated adaptor molecule 1): TRRUST; PMID 16730330
- RNF133 (ring finger protein 133): ExTRI2; PMID 37423931
- RNF151 (ring finger protein 151): ExTRI2; PMID 37423931
- RORC (RAR related orphan receptor C): ExTRI2; PMID 27279370
- SF3B3 (splicing factor 3b subunit 3): ExTRI2; PMID 35025700
- SGK1 (serum/glucocorticoid regulated kinase 1): ExTRI2; PMID 36266728
- SIRT2 (sirtuin 2): ExTRI2; PMID 31408253
- STC1 (stanniocalcin 1): ExTRI2; PMID 19706513
- SYN1 (synapsin I): ExTRI2; PMID 25467131
- TBX1 (T-box transcription factor 1): ExTRI2; PMID 20129917
- TFF1 (trefoil factor 1): ExTRI2; PMID 14722073
- TNFSF4 (TNF superfamily member 4): ExTRI2; PMID 28074529
- TNFSF9 (TNF superfamily member 9): ExTRI2; PMID 26458736, 28074529
- TRH (thyrotropin releasing hormone): ExTRI2; PMID 28063130
- TSLP (thymic stromal lymphopoietin): ExTRI2; PMID 35409338
- TTR (transthyretin): ExTRI2; PMID 24528201
- TXNRD1 (thioredoxin reductase 1): ExTRI2; PMID 24180415
- TYMP (thymidine phosphorylase): ExTRI2; PMID 26735339
- ULBP1 (UL16 binding protein 1): ExTRI2, TRRUST; PMID 19430493
- VCAM1 (vascular cell adhesion molecule 1): ExTRI2; PMID 17008592
- VIM (vimentin): ExTRI2; PMID 32114978
